Possible Homo sapiens genes, matched automatically to the figure's text: ADAMTS13, CFH, DGKE

Caption: Classification of thrombotic microangiopathy (TMA). It is now widely accepted that classification of TMA according to etiology (rather than clinical features) is a more useful guide to prognosis and treatment. TMA represents a final common pathway in many disease processes (). PLTs, platelets; HUS, hemolytic uremic syndrome; AKI, acute kidney injury; CNI, calcineurin inhibitors; SLE, systemic lupus erythematosus; APLS, anti-phospholipid syndrome; STEC, Shiga toxin-producing Escherichia coli; TTP, thrombotic thrombocytopenic purpura; HELLP, hemolysis, elevated liver enzymes, low platelet count syndrome.
Paper: Advances in our understanding of the pathogenesis of hemolytic uremic syndromes. E. E. Bowen, et al. Am J Physiol Renal Physiol. 2018 Mar 1;314(3):F454-F461. PMC5899223, Fig. 1
Pathway figure: Classification of thrombotic microangiopathy (TMA)
